VAT1 as a lipid intermembrane transfer protein (Human)
GO-CAM causal activity model. Organism: Homo sapiens.

Activities:
1. phospholipid transfer activity, enabled by VAT1 [direct assay: PMID 26394711]
   3-sn-phosphatidyl-L-serine(1-) (located in endoplasmic reticulum membrane) => 3-sn-phosphatidyl-L-serine(1-) (located in mitochondrial outer membrane) [PMID 26394711]
   occurs in: cytosol [PMID 26394711]
   part of: intermembrane phospholipid transfer [PMID 26394711]

Gene products: VAT1